1-hexadecanoyl-2-glutaroyl-sn-glycero-3-phosphocholine + H2O = 2-glutaroyl-sn-glycero-3-phosphocholine + hexadecanoate + H(+)
Rhea reaction RHEA:62480

Participants:
- 1-hexadecanoyl-2-glutaroyl-sn-glycero-3-phosphocholine [2-O-glutaroyl-1-O-palmitoyl-sn-glycero-3-phosphocholine(1−)]: CHEBI:77756; formula C29H55NO10P, charge -1; SMILES CCCCCCCCCCCCCCCC(=O)OC[C@H](COP(=O)([O-])OCC[N+](C)(C)C)OC(=O)CCCC(=O)[O-]
- H2O [water]: CHEBI:15377; formula H2O, charge 0; SMILES O
- 2-glutaroyl-sn-glycero-3-phosphocholine [2-glutaroyl-sn-glycero-3-phosphocholine(1−)]: CHEBI:145781; formula C13H25NO9P, charge -1; SMILES C[N+](C)(C)CCOP(=O)([O-])OC[C@@H](CO)OC(=O)CCCC(=O)[O-]
- hexadecanoate: CHEBI:7896; formula C16H31O2, charge -1; SMILES CCCCCCCCCCCCCCCC(=O)[O-]
- H(+) [hydron]: CHEBI:15378; formula H, charge 1; SMILES [H+]
Reaction SMILES (left to right): CCCCCCCCCCCCCCCC(=O)OC[C@H](COP(=O)([O-])OCC[N+](C)(C)C)OC(=O)CCCC(=O)[O-].[H]O[H]>>C[N+](C)(C)CCOP(=O)([O-])OC[C@@H](CO)OC(=O)CCCC(=O)[O-].CCCCCCCCCCCCCCCC(=O)[O-].[H+]
Status: approved, chemically balanced.
Gene Ontology function: GO:0008970 glycerophospholipid phospholipase A1 activity
Specific form of: a 1,2-diacyl-sn-glycero-3-phosphocholine + H2O = a 2-acyl-sn-glycero-3-phosphocholine + a fatty acid + H(+) (RHEA:18689)

Enzymes curated in Swiss-Prot (5 proteins, 5 organisms):
- Mus musculus (Mouse): Pla2g15, Lysosomal phospholipase A and acyltransferase (Q8VEB4; physiological direction left-to-right; experimental; PMID:27993948)
- Bos taurus (Bovine): PLA2G15, Lysosomal phospholipase A and acyltransferase (Q8WMP9; physiological direction left-to-right; by similarity)
- Canis lupus familiaris (Dog) (Canis familiaris): PLA2G15, Lysosomal phospholipase A and acyltransferase (Q6XPZ3; physiological direction left-to-right; by similarity)
- Homo sapiens (Human): PLA2G15, Lysosomal phospholipase A and acyltransferase (Q8NCC3; physiological direction left-to-right; by similarity)
- Rattus norvegicus (Rat): Pla2g15, Lysosomal phospholipase A and acyltransferase (Q675A5; physiological direction left-to-right; by similarity)

Literature: PMID:27993948
